A KEGG ortholog group

Pathways:
  Neuroactive ligand-receptor interaction (map04080)

Functional classification:
  KEGG Orthology (KO) > Brite Hierarchies > Protein families: signaling and cellular processes > G protein-coupled receptors
  G protein-coupled receptors > Rhodopsin family > Peptide > Neuropeptide Y

Name of this ortholog: neuropeptide Y receptor type 6
KEGG ortholog K04208
Symbol: NPY6R

Genes in model organisms:
  Mus musculus (house mouse): Npy6r

Cross-references:
  GO: 0004983

References:
  Weinberg DH et al. Cloning and expression of a novel neuropeptide Y receptor. J Biol Chem 271:16435-8 (1996) PMID:8663568
